Casp6: innate immunity interactions
Curated in InnateDB. Organism: Mus musculus.

- Cleavage reaction involving CTNNB1 and Casp6 (cleavage; CTNNB1 as enzyme, Casp6 as enzyme target). protease assay, PMID 10481058
- Cleavage reaction involving PSEN1 and Casp6 (cleavage; Casp6 as enzyme, PSEN1 as enzyme target). protease assay, PMID 10069390
- Cleavage reaction involving PSEN2 and Casp6 (cleavage; Casp6 as enzyme, PSEN2 as enzyme target). protease assay, PMID 10069390